Organism: Homo sapiens
Source: UniProt tissue, tissue

Members (3):
CD164, ISG15, SARNP

Category: Pancreatic adenocarcinoma